Organism: Chlorobiales
Source: RegPrecise 3
Regulator type: Transcription factor
Regulation mode: repressor
Genomes: Chlorobium limicola DSM 245 (9 genes); Chlorobium phaeobacteroides DSM 266 (7 genes); Prosthecochloris vibrioformis DSM 265 (8 genes); Prosthecochloris aestuarii DSM 271 (7 genes); Pelodictyon luteolum DSM 273 (9 genes); Pelodictyon phaeoclathratiforme BU-1 (8 genes); Chlorobium phaeobacteroides BS1 (8 genes); Chlorobium chlorochromatii CaD3 (7 genes); Chlorobium ferrooxidans DSM 13031 (8 genes); Chlorobaculum parvum NCIB 8327 (8 genes)
Most common sites: TTGTCAAC-(16)-GTTGACAA, TTGTCAAC-(16)-GTTGACAG, TTGTCAAC-(16)-GTTTACAA, TTGTCAAC-(16)-GTTGACGG, TTGTAAAC-(16)-GTTCACAT, TTATCAAC-(16)-GTTAATAA

Regulated gene orthologs, most conserved first:
- birA (Biotin-protein ligase (EC 6.3.4.15) / Biotin operon repressor): 10 of 10 genomes (Clim_2431, Cpha266_0111, Cvib_1712, Paes_2191, Plut_2071, Ppha_2840, Cphamn1_2459, Cag_0077, CferDRAFT_1619, Cpar_2017)
- bioB (Biotin synthase (EC 2.8.1.6)): 10 of 10 genomes (Clim_2430, Cpha266_0112, Cvib_1711, Paes_2190, Plut_2070, Ppha_2839, Cphamn1_2458, Cag_0078, CferDRAFT_1618, Cpar_2016)
- bioF (8-amino-7-oxononanoate synthase (EC 2.3.1.47)): 10 of 10 genomes (Clim_2429, Cpha266_0113, Cvib_1710, Paes_2189, Plut_2069, Ppha_2838, Cphamn1_2457, Cag_0079, CferDRAFT_1617, Cpar_2015)
- bioG (Biotin synthesis protein bioG): 10 of 10 genomes (Clim_2428, Cpha266_0114, Cvib_1709, Paes_2188, Plut_2068, Ppha_2837, Cphamn1_2456, Cag_0080, CferDRAFT_1616, Cpar_2014)
- bioC (Biotin synthesis protein bioC): 10 of 10 genomes (Clim_2427, Cpha266_0115, Cvib_1708, Paes_2187, Plut_2067, Ppha_2836, Cphamn1_2455, Cag_0081, CferDRAFT_1615, Cpar_2013)
- bioD (Dethiobiotin synthetase (EC 6.3.3.3)): 10 of 10 genomes (Clim_2426, Cpha266_0116, Cvib_1707, Paes_2186, Plut_2066, Ppha_2835, Cphamn1_2454, Cag_0082, CferDRAFT_1614, Cpar_2012)
- bioA (Adenosylmethionine-8-amino-7-oxononanoate aminotransferase (EC 2.6.1.62)): 10 of 10 genomes (Clim_2425, Cpha266_0117, Cvib_1706, Paes_2185, Plut_2065, Ppha_2834, Cphamn1_2453, Cag_0083, CferDRAFT_1613, Cpar_2011)
- lcfA (Long-chain-fatty-acid--CoA ligase (EC 6.2.1.3)): 5 of 10 genomes (Clim_2424, Plut_2064, Ppha_2833, CferDRAFT_1612, Cpar_2010)
- SSF53335 (hypothetical S-adenosyl-L-methionine-dependent methyltransferas): 4 of 10 genomes (Clim_2423, Cvib_1705, Plut_2063, Cphamn1_2452)

Regulog: BirA - Chlorobiales
Biological process: Biotin biosynthesis
Effector: Biotin
Regulator family: BirA
